Relations of Homo sapiens RTCB in HumanCyc, through Pathway Commons
These relations were computed from reaction records, so a cited paper may support only one of the underlying steps.

RTCB catalyses a step that precedes the step catalysed by GUK1 [PMID 8663313, 21311021]; NT5C2 [PMID 10766785, 21311021].